Organism: Homo sapiens
Source: HumanCyc 17.1

Reactions in order:
1. aminocarboxymuconate semialdehyde => 2-aminomuconate semialdehyde + CO2 (EC 4.1.1.45)
   enzyme: 2-amino 3-carboxymuconate 6-semialdehyde decarboxylase, encoded by ACMSD; activated by Fe2+, Co2+; inhibited by Cr3+, quinolinate, kynurenate, Cd2+, Fe3+, picolinate, Zn2+; evidence: experimental, PMID 17288562, 12140278. Note: This enzyme decarboxylates 2-amino-3-carboxymuconate-6-semialdehyde to 2-aminomuconate semialdehyde. This unstable product can spontaneously cyclize to picolinate (see pathway L-tryptophan degradation XI (mammalian, via kynurenine)). The synonym picolinic acid carboxylase reflects this conversion. Recombinant enzyme has been expressed in transiently transfected mammalian COS7 cells and production of 2-aminomuconate semialdehyde was demonstrated [PMID 12140278]. Recombinant enzyme has also been expressed in yeast cells (Pichia pastoris), purified and characterized. Two alternatively spliced transcripts, I and II, were identified. Only the isoform I product of transcript I was shown to be active. Site directed mutagenesis experiments confirmed the catalytic role of conserved residues [PMID 17288562]. The apparent molecular mass of the native enzyme was about 50 kDa by gel filtration chromatography and about 40 kDa by SDS-PAGE, indicating a monomer [PMID 17288562].
2. 2-aminomuconate semialdehyde + H2O + NAD+ => 2 H+ + 2-aminomuconate + NADH (EC 1.2.1.32)
   enzyme: 2-aminomuconate 6-semialdehyde dehydrogenase, encoded by ALDH8A1; located in cytoplasm
3. H2O + H+ + 2-aminomuconate + NADH => ammonia + 2-oxoadipate + NAD+ (EC 1.1.1)
   no enzyme is linked to this step in the database
4. 2-oxoadipate + coenzyme A + NAD+ => glutaryl-CoA + CO2 + NADH (EC 1.2.1)
   enzyme: 2-oxoadipate dehydrogenase, encoded by DHTKD1

Genes (3): ACMSD, ALDH8A1, DHTKD1

This is the pathway 2-amino-3-carboxymuconate semialdehyde degradation to glutaryl-CoA

Identifier: PWY-5652
Pathway class: Carboxylic Acid Degradation
Evidence: computational, experimental

Summary:
This is the lower part of the aerobic L-tryptophan degradation pathway also known as the L-kynurenine pathway, which is the major route of L-tryptophan degradation in mammals. For the full pathway and more information, please see tryptophan degradation III (eukaryotic).
